Pathway figure: SHP2 suppressed the progression of IL-1B induced cartilage damage via modulating BRD4 associated autophagy and pyroptosis signaling pathway
Paper: SHP2 suppressed the progression of IL-1β induced cartilage damage via modulating BRD4 associated autophagy and pyroptosis signaling pathway. Zhenshuan Zhao, et al. Sci Rep. 2026;16(NA). PMC13243579, F6
Text mining of the figure suggests these Homo sapiens genes: MTOR, BRD4, NLRP3, GSDMD

Caption: This diagram appears to represent a signaling pathway related to the inflammatory response, specifically in the context of OA, as the underlying condition
